References for The Plant Auxin Binding Protein Receptor (P-ABP-R) Family (TC 9.B.443)

Friml, J., M. Gallei, Z. Gelová, A. Johnson, E. Mazur, A. Monzer, L. Rodriguez, M. Roosjen, I. Verstraeten, B.D. Živanović, M. Zou, L. Fiedler, C. Giannini, P. Grones, M. Hrtyan, W.A. Kaufmann, A. Kuhn, M. Narasimhan, M. Randuch, N. Rýdza, K. Takahashi, S. Tan, A. Teplova, T. Kinoshita, D. Weijers, and H. Rakusová. (2022). ABP1-TMK auxin perception for global phosphorylation and auxin canalization. Nature 609: 575-581.